FAM163A (Homo sapiens): relations recorded in Comparative Toxicogenomics Database

FAM163A is affected by Aflatoxin B2 alpha [PMID 30157460]; Delta(9)-tetrahydrocannabinol [PMID 29691375]; aflatoxin B1 [PMID 27153756, 30157460]; arsenite(3-) [PMID 23974009]; atrazine [PMID 22378314]; benzo[a]pyrene [PMID 27901495]; bis(2-ethylhexyl) phthalate [PMID 31163220]; bisphenol A [PMID 31601247]; entinostat [PMID 27188386]; folic acid [PMID 21867686]; fulvestrant [PMID 31601247]; hydralazine [PMID 17183730]; panobinostat [PMID 26733615]; silicon dioxide [PMID 25895662]; triclosan [PMID 30510588]; valproic acid [PMID 17183730, 29154799].